RELN mutation
KEGG variant 5649v1, Homo sapiens
Type: Loss of function
Gene: RELN  reelin isoform a precursor

[Variations]
  mutations; OmimVar: 600514

[Networks]
  Integrin signaling (nt06548)

[Diseases]
  Lissencephaly (H00268)
  Familial epilepsy temporal lobe (ETL) (H00809)

[References]
  Dazzo E et al. Heterozygous reelin mutations cause autosomal-dominant lateral temporal epilepsy. Am J Hum Genet 96:992-1000 (2015) doi:10.1016/j.ajhg.2015.04.020
  Hong SE et al. Autosomal recessive lissencephaly with cerebellar hypoplasia is associated with human RELN mutations. Nat Genet 26:93-6 (2000) doi:10.1038/79246
